Pathway: butanoate metabolism
Organism: Burkholderia pseudomallei (strain 1106a)

Class: Lipid metabolism

Member: D-(-)-3-hydroxybutyrate oligomer hydrolase, gene BURPS1106A_3184, UniProt A3NYK1, EC 3.1.1.22
  (3R)-hydroxybutanoate dimer + H2O = 2 (R)-3-hydroxybutanoate + H(+) [RHEA:10172]
  Location: Secreted
  Evidence for the pathway: by sequence model
